Organism: Homo sapiens
Source: scConnect, family

Members (23):
- MMP1, MMP10, MMP11, MMP12, MMP13, MMP14, MMP15, MMP16, MMP17, MMP19, MMP2, MMP20, MMP21, MMP23B, MMP24, MMP25, MMP26, MMP27, MMP28, MMP3, MMP7, MMP8, MMP9

Category: M10: Matrix metallopeptidase